G(M2)-Gangliosidosis: Variant B, Tay-Sachs Disease
Source: PathBank, through Pathway Commons. Organism: Homo sapiens.
Pathway Commons derived these pairs by rule from the database's reactions. Any PMIDs belong to those reactions, and may not test the pair.

Network:
- AMDHD2 catalyses a step that precedes the step catalysed by GNPDA1 [PMID 9438414, 9714720, 12616532, 12965206, 21073341, 22692205]; GNPNAT1 [PMID 18675810, 21073341, 22692205].
- CHIT1 catalyses a step that precedes the step catalysed by HEXA.
- GFPT1 catalyses a step that precedes the step catalysed by GNPDA1 [PMID 1460020, 9438414, 9714720, 10198162, 11842094, 12616532 and 2 more]; GNPNAT1 [PMID 1460020, 10198162, 11842094, 18675810, 21310273].
- GNE catalyses a step that precedes the step catalysed by NANS [PMID 7252518, 10330343, 10334995, 10431835, 10749855, 11308027 and 6 more]; RENBP [PMID 10330343, 10431835, 12499362].
- GNPDA1 catalyses a step that precedes the step catalysed by GFPT1 [PMID 1460020, 9438414, 9714720, 10198162, 11842094, 12616532 and 2 more].
- GNPNAT1 catalyses a step that precedes the step catalysed by AMDHD2, NAGK; PGM3 [PMID 11004509, 12174217, 18675810].
- NAGK catalyses a step that precedes the step catalysed by AMDHD2 [PMID 10824116]; PGM3 [PMID 10824116, 11004509]; RENBP.
- NANP catalyses a step that precedes the step catalysed by NPL.
- NANS catalyses a step that precedes the step catalysed by NANP [PMID 10749855, 16237198]; NPL.
- NPL catalyses a step that precedes the step catalysed by GNE, RENBP.
- PGM3 catalyses a step that precedes the step catalysed by AMDHD2 [PMID 11004509]; NAGK; UAP1 [PMID 8025165, 9603950, 11004509, 11707391, 12174217].
- RENBP catalyses a step that precedes the step catalysed by GNE [PMID 10330343, 10431835, 11308027, 12499362]; NAGK [PMID 9990133, 10330343, 10431835, 10824116, 11308027, 11726282 and 3 more]; NANS.
- UAP1 catalyses a step that precedes the step catalysed by GNE [PMID 7252518, 8025165, 9603950, 10330343, 10334995, 10431835 and 7 more].
- Chitobiose is consumed under control of HEXA.
- acetyl-CoA is consumed under control of GNPNAT1.
- Each of ATP, beta-D-fructofuranose, 2-amino-2-deoxy-D-glucopyranose is consumed under control of HK1.
- UTP is consumed under control of UAP1.
- N-acetyl-D-glucosamine 6-phosphate is consumed under control of AMDHD2, NAGK, PGM3.
- alpha-D-glucosamine 6-phosphate is consumed under control of GNPDA1 [PMID 9438414, 12616532, 12965206]; GNPNAT1 [PMID 18675810].
- keto-D-fructose 6-phosphate is consumed under control of GFPT1.
- UDP-N-acetyl-alpha-D-glucosamine is consumed under control of GNE.
- Each of CMP-N-acetyl-beta-neuraminic acid, CTP is consumed under control of CMAS.
- chitin is consumed under control of CHIT1 [PMID 11085997].
- L-glutamine is consumed under control of GFPT1 [PMID 1460020, 10198162, 11842094].
- N-acetylneuraminic acid 9-phosphate is consumed under control of NANP [PMID 16237198]; NANS.
- Each of phosphoenolpyruvic acid, N-acetyl-alpha-D-mannosamine 6-phosphate is consumed under control of NANS.
- N-acetyl-beta-neuraminic acid is consumed under control of CMAS, NPL.
- N-acetyl-D-glucosamine is consumed under control of NAGK, RENBP.
- N-acetyl-beta-D-mannosamine is consumed under control of GNE, NANS, RENBP.
- 2-acetamido-2-deoxy-D-glucopyranose 1-phosphate is consumed under control of PGM3 [PMID 11004509]; UAP1 [PMID 9603950].
- Chitobiose is used to produce N-acetyl-D-glucosamine.
- acetyl-CoA is used to produce Coenzyme A, N-acetyl-D-glucosamine 6-phosphate.
- Each of ATP, beta-D-fructofuranose is used to produce ADP, keto-D-fructose 6-phosphate.
- UTP is used to produce UDP-N-acetyl-alpha-D-glucosamine.
- N-acetyl-D-glucosamine 6-phosphate is used to produce 2-acetamido-2-deoxy-D-glucopyranose 1-phosphate, ATP, N-acetyl-D-glucosamine, acetic acid, alpha-D-glucosamine 6-phosphate.
- alpha-D-glucosamine 6-phosphate is used to produce Coenzyme A, N-acetyl-D-glucosamine 6-phosphate, ammonia, keto-D-fructose 6-phosphate.
- Each of keto-D-fructose 6-phosphate, L-glutamine is used to produce L-glutamic acid, alpha-D-glucosamine 6-phosphate.
- UDP-N-acetyl-alpha-D-glucosamine is used to produce N-acetyl-beta-D-mannosamine, UDP.
- CMP-N-acetyl-beta-neuraminic acid is used to produce CTP, N-acetyl-beta-neuraminic acid.
- chitin is used to produce Chitobiose, N-acetyl-D-glucosamine.
- CTP is used to produce CMP-N-acetyl-beta-neuraminic acid.
- N-acetylneuraminic acid 9-phosphate is used to produce N-acetyl-alpha-D-mannosamine 6-phosphate, N-acetyl-beta-neuraminic acid, phosphoenolpyruvic acid.
- phosphoenolpyruvic acid is used to produce N-acetyl-beta-neuraminic acid, N-acetylneuraminic acid 9-phosphate.
- N-acetyl-beta-neuraminic acid is used to produce CMP-N-acetyl-beta-neuraminic acid, N-acetyl-beta-D-mannosamine, pyruvic acid.
- 2-amino-2-deoxy-D-glucopyranose is used to produce alpha-D-glucosamine 6-phosphate.
- N-acetyl-D-glucosamine is used to produce N-acetyl-D-glucosamine 6-phosphate, N-acetyl-beta-D-mannosamine.
- N-acetyl-alpha-D-mannosamine 6-phosphate is used to produce N-acetylneuraminic acid 9-phosphate.
- N-acetyl-beta-D-mannosamine is used to produce N-acetyl-D-glucosamine, N-acetyl-alpha-D-mannosamine 6-phosphate, N-acetyl-beta-neuraminic acid.
- 2-acetamido-2-deoxy-D-glucopyranose 1-phosphate is used to produce N-acetyl-D-glucosamine 6-phosphate, UDP-N-acetyl-alpha-D-glucosamine.
- AMDHD2 controls production of acetic acid; alpha-D-glucosamine 6-phosphate [PMID 21073341, 22692205].
- CHIT1 controls production of Chitobiose, N-acetyl-D-glucosamine.
- CMAS controls production of CMP-N-acetyl-beta-neuraminic acid [PMID 27380425]; CTP, N-acetyl-beta-neuraminic acid.
- GFPT1 controls production of alpha-D-glucosamine 6-phosphate [PMID 1460020, 10198162, 21310273]; L-glutamic acid.
- GNE controls production of N-acetyl-alpha-D-mannosamine 6-phosphate, N-acetyl-beta-D-mannosamine, UDP.
- GNPDA1 controls production of ammonia, keto-D-fructose 6-phosphate.
- GNPNAT1 controls production of Coenzyme A, N-acetyl-D-glucosamine 6-phosphate.
- HEXA controls production of N-acetyl-D-glucosamine.
- HK1 controls production of ADP, alpha-D-glucosamine 6-phosphate, keto-D-fructose 6-phosphate.
- NAGK controls production of N-acetyl-D-glucosamine, N-acetyl-D-glucosamine 6-phosphate.
- NANP controls production of N-acetyl-beta-neuraminic acid.
- NANS controls production of N-acetylneuraminic acid 9-phosphate [PMID 10749855]; N-acetyl-alpha-D-mannosamine 6-phosphate, N-acetyl-beta-neuraminic acid, phosphoenolpyruvic acid.
- NPL controls production of N-acetyl-beta-D-mannosamine, pyruvic acid.
- PGM3 controls production of N-acetyl-D-glucosamine 6-phosphate; 2-acetamido-2-deoxy-D-glucopyranose 1-phosphate [PMID 11004509].
- RENBP controls production of N-acetyl-D-glucosamine, N-acetyl-beta-D-mannosamine.
- UAP1 controls production of UDP-N-acetyl-alpha-D-glucosamine.
- acetyl-CoA reacts with alpha-D-glucosamine 6-phosphate.
- ATP reacts with beta-D-fructofuranose.
- UTP reacts with 2-acetamido-2-deoxy-D-glucopyranose 1-phosphate.
- N-acetyl-D-glucosamine 6-phosphate reacts with ADP.
- keto-D-fructose 6-phosphate reacts with L-glutamine.
- CMP-N-acetyl-beta-neuraminic acid reacts with diphosphate(4-).
- CTP reacts with N-acetyl-beta-neuraminic acid.
- phosphate(3-) reacts with N-acetylneuraminic acid 9-phosphate.
- phosphoenolpyruvic acid reacts with N-acetyl-alpha-D-mannosamine 6-phosphate, N-acetyl-beta-D-mannosamine.
- SLC17A5 controls transport of the chemical N-acetyl-beta-neuraminic acid.

Genes (17): AMDHD2, CHIT1, CMAS, GFPT1, GNE, GNPDA1, GNPNAT1, HEXA, HK1, NAGK, NANP, NANS, NPL, PGM3, RENBP, SLC17A5, UAP1
Small molecules (30): 2-acetamido-2-deoxy-D-glucopyranose 1-phosphate; 2-amino-2-deoxy-D-glucopyranose; ADP; ATP; CMP-N-acetyl-beta-neuraminic acid; CTP; Chitobiose; Coenzyme A; L-glutamic acid; L-glutamine; N-acetyl-D-glucosamine; N-acetyl-D-glucosamine 6-phosphate; N-acetyl-alpha-D-mannosamine 6-phosphate; N-acetyl-beta-D-mannosamine; N-acetyl-beta-neuraminic acid; N-acetylneuraminic acid 9-phosphate; UDP; UDP-N-acetyl-alpha-D-glucosamine; UTP; acetic acid; acetyl-CoA; alpha-D-glucosamine 6-phosphate; ammonia; beta-D-fructofuranose; chitin; diphosphate(4-); keto-D-fructose 6-phosphate; phosphate(3-); phosphoenolpyruvic acid; pyruvic acid